Molecular relational network of genes modulated by BaP in lung tissues enriched for cancer function using IPA for all three doses with p53 at the central node
Subchronic Oral Exposure to Benzo(a)pyrene Leads to Distinct Transcriptomic Changes in the Lungs That Are Related to Carcinogenesis. Sarah Labib, et al. Toxicol Sci. 2012 Sep;129(1):213-224. PMC3430207, F3

Molecular relational network of genes modulated by BaP in lung tissues enriched for cancer function using IPA for all three doses with p53 at the central node. A network is a graphical representation of the molecular relationships between molecules. Molecules are represented as nodes and the biological relationship between two nodes is represented as a line. The gene list was derived from cancer-associated genes determined in the Ingenuity Pathway Analysis functional analysis of significantly differentially expressed genes (). The networks were generated from cancer-associated genes differentially regulated in the 25mg/kg/day (green circle), 50mg/kg/day (blue circle), and 75mg/kg/day (pink circle) dose groups. Red color denotes upregulation and green color denotes downregulation.

Possible Homo sapiens genes, matched automatically to the figure's text: RHOU, CFD, HSPA5, NOTCH4, TP53INP1, CCNG1, GDF15, CCL24, CDKN1A, BAX, CCND1, LCN2, LTB, AKAP12, LAMB3, IL33R, IL1B, SERPINE1, RRM1, PMAIP1, KITLG, SAA1, ITGA1, MDM2, PDGFRA, IGFBP2, BCL2L1, EPHA2, CNN1, FBLN5, ACTG2, CRYAB, PLAUR, MAP4K4, PDGFD, HMGN1, TPM1, MMP3, TNFSF10, CD47, PLCE1, PERP, SHH, MYC, EPX, CD200, DCN, RELA, PLK2, F3, BLNK, TNFRSF12A, BDNF, LMO2, ANGPT2, PRKCH, IGFBP5, CDKN2B, LTC4S, INS
